MNXR185755: reaction in the MetaNetX namespace

Reaction: 2-oxo-3-(phosphooxy)propyl 7-methyl-3-oxooctanoate + H2O = 3-hydroxy-2-oxopropyl 7-methyl-3-oxooctanoate + phosphate
Mass and charge balanced.
EC numbers: 3.1.3

The same reaction in each source database:
- MetaCyc RXN-18645: 2-oxo-3-(phosphooxy)propyl 7-methyl-3-oxooctanoate + H2O => 3-hydroxy-2-oxopropyl 7-methyl-3-oxooctanoate + phosphate
- ModelSEED rxn44487: H2O + 2-oxo-3-(phosphooxy)propyl 7-methyl-3-oxooctanoate = Phosphate + 3-hydroxy-2-oxopropyl 7-methyl-3-oxooctanoate
